Coagulation pathway (SBML model, repository sybila/biodivine-boolean-models) (part 2 of 2)

Organism: Homo sapiens

- SERPINE1: level 1 if (sa503 = 1 or sa194 = 1 or sa242 = 1 or sa519 = 1) and sa400 = 0; otherwise 0
   inputs: aldosterone_simple_molecule_Blood (activates), angiotensin II_simple_molecule (activates), angiotensin I-7_simple_molecule (inhibits), IL6 (activates), AGTR1_Endothelium, vascular (activates)
   PMID 2091055, PMID 8034668, PMID 20591974, PMID 11983698
   Ang II increased PAI-1 and tissue plasminogen activator (t-PA) release, while its metabolite angiotensin-(1-7) (Ang-(1-7)) amino acid fragment decreased them. PMID:12091055 Although IL-6 alone had only a modest effect on PAI-1 expression, in combination with IL-1, it caused a synergistic induction of PAI-1 mRNA accumulation. PMID:8034668 Aldosterone increases expression of PAI-1 in H9c2 cells expressed NR3C2. PMID:20591974 Ang II activates PAI-1 gene expression through the AT1 receptor and involves the calcium-dependent activation of calcineurin and the nuclear translocation of NFAT. PMID:1198
- TAFI: level 1 if sa181 = 1; otherwise 0
   inputs: Thrombin_Blood (sa181) (activates)
   PMID 23809134
   TAFI(CPB2 gene) peptidase was activated by thrombin. PMID: 7782309
- PLAU: level 1 if sa224 = 0; otherwise 0
   inputs: SERPINE1 (inhibits)
   PMID 21199867
   PAI-1 specifically and rapidly inhibits uPA and tissue-type PA (tPA). PMID:21199867
- TNF: level 1 if sa207 = 1 or sa416 = 1; otherwise 0
   inputs: SARS-CoV-2 infection_phenotype_Blood (sa207) (activates), cytokine storm_phenotype (activates)
   PMID 32504360
   IL-6 (19.23%), IL-10 (50%), TNF-alpha (11.54%) and IFN-gamma (19.23%) were elevated 6 infants with SARS-CoV-2 infection in Wuhan. PMID:32504360
- IL6: level 1 if sa207 = 1 or sa416 = 1; otherwise 0
   inputs: SARS-CoV-2 infection_phenotype_Blood (sa207) (activates), cytokine storm_phenotype (activates)
   PMID 32286245
   A meta-analysis on COVID-19 patients was performed, comparing 21 studies, totaling 3377 patients and 33 laboratory parameters. Patients with severe and fatal disease had significantly increased white blood cell (WBC) count, and decreased lymphocyte and platelet counts compared to non-severe disease and survivors. Inflammatory biomarkers such as IL-6, IL-10 and serum ferritin were highly upregulated in patients with severe and fatal disease. PMID:32286245
- IL1B: level 1 if sa207 = 1 or sa416 = 1; otherwise 0
   inputs: SARS-CoV-2 infection_phenotype_Blood (sa207) (activates), cytokine storm_phenotype (activates)
   PMID 32359396
   the expression of IL1-beta was increased in blood od COVID-19 patient. PMID: 32359396
- Kininogen: level 1 if csa11 = 1; otherwise 0
   inputs: KNG1:KLKB1_complex (activates)
   PMID 6768384, PMID 4627469
   Factor XIIa converts prekallikrein to kallikrein. PMID: 6768384 Kallikrein digests KNG1 to release bradykinin. PMID: 4627469
- Kallikrein: level 1 if sa167 = 1 and sa165 = 1 or csa11 = 1; otherwise 0
   inputs: KLKB1 (activates), F12a (activates), KNG1:KLKB1_complex (activates)
   PMID 21304106, PMID 6768384, PMID 4627469
   Prekallikrein is cleaved by factor XII to form kallikrein, which then cleaves factor XII first to alpha-factor XIIa and then trypsin cleaves it to beta-factor XIIa. Alpha-factor XIIa activates factor XI to factor XIa. PMID:21304106 Factor XIIa converts prekallikrein to kallikrein. PMID: 6768384 Kallikrein digests KNG1 to release bradykinin. PMID: 4627469
- C5a: level 1 if sa468 = 1 or sa207 = 1 or (csa35 = 1 or csa27 = 1) and sa314 = 1; otherwise 0
   inputs: Plasmin_Blood (sa468) (activates), SARS-CoV-2 infection_phenotype_Blood (sa207) (activates), C5 (activates), C2a:C4b_complex (activates), C3b:Bb:C3b_complex (activates)
   PMID 27077125, PMID 30083158, PMID 12878586
   In an arterial thrombosis model, plasminogen activator administration increased C5a levels. PMID: 27077125 The elevated circulatory levels of C5a were also reported in severe cases of COVID-19. PMCID:PMC7260598 The first step requires cleavage of C5 into the small anaphylatoxin C5a and the large fragment C5b by the C5 convertase. PMID: 30083158 Kinetic parameters revealed that the soluble form of the enzyme (C4b,C2a) cleaved C5 at a catalytic rate similar to that of the surface-bound form (EAC1,C4b,C2a). PMID: 12878586 When the density of C3b molecules on the cell surface becomes sufficiently
- Thrombosis_phenotype_Blood: level 1 if sa194 = 1 or csa32 = 1 or sa387 = 1 or sa411 = 1 or sa410 = 1 or sa306 = 1 or sa304 = 1 or sa238 = 1 or sa242 = 1 or sa244 = 1; otherwise 0
   inputs: angiotensin II_simple_molecule (activates), C5b-9_complex_Endothelium, vascular (csa32) (activates), C4d (activates), VWF (activates), CRP (activates), IL2RA (activates), IL8 (activates), TNF (activates), IL6 (activates), IL1B (activates)
   PMID 20975035, PMID 25573909, PMID 25573909, PMID 3500650, PMID 9490235, PMID 20483636
   Angiotensin II induced hypertension is accompanied by enhanced microvascular thrombosis in arterioles. PMID:20975035 C5b-9 deposits were present in 78.6% of thrombotic microangiopathy cases and in 39.6% of controls (n=53), but the staining pattern differed between cases and controls. PMID: 25573909 Deposits of C4d, mannose-binding lectin, C1q, IgM, and C5b-9 were scored in the glomeruli, peritubular capillaries, and arterioles. Notably, C4d deposits were present in 88.1% of TMA cases, and the various clinical conditions had distinct staining patterns within the various compartments of the rena
- Thrombomodulin: level 1 if sa499 = 1; otherwise 0
   inputs: SARS-CoV-2 infection_phenotype_Blood (sa499) (activates)
   The level of Thrombomodulin was higher in COVID-19 patients were higher than health controls, and also higher in the patients with thrombotic disease than without thrombotic disease in whole blood samples. DOI:10.1101/2020.04.25.20077842
- IL8: level 1 if sa207 = 1 or sa416 = 1; otherwise 0
   inputs: SARS-CoV-2 infection_phenotype_Blood (sa207) (activates), cytokine storm_phenotype (activates)
   PMID 32286245
   A meta-analysis on COVID-19 patients was performed, comparing 21 studies, totaling 3377 patients and 33 laboratory parameters. Patients with severe and fatal disease had significantly increased white blood cell (WBC) count, and decreased lymphocyte and platelet counts compared to non-severe disease and survivors. Inflammatory biomarkers such as IL-8, IL2R, IL-1B, IL-6, IL-10 and serum ferritin were highly upregulated in patients with severe and fatal disease. PMID:32286245
- IL2RA: level 1 if sa207 = 1 or sa416 = 1; otherwise 0
   inputs: SARS-CoV-2 infection_phenotype_Blood (sa207) (activates), cytokine storm_phenotype (activates)
   PMID 32286245
   A meta-analysis on COVID-19 patients was performed, comparing 21 studies, totaling 3377 patients and 33 laboratory parameters. Patients with severe and fatal disease had significantly increased white blood cell (WBC) count, and decreased lymphocyte and platelet counts compared to non-severe disease and survivors. Inflammatory biomarkers such as IL-8, IL2R, IL-1B, IL-6, IL-10 and serum ferritin were highly upregulated in patients with severe and fatal disease. PMID:32286245
- C3a: level 1 if (csa26 = 1 or csa35 = 1) and sa252 = 1; otherwise 0
   inputs: C3 (activates), C3b:Bb_complex (activates), C2a:C4b_complex (activates)
   PMID 427127, PMID 17395591
   C3 converting enzyme activity digests C3 into C3a and C3b fragments. PMID; 1244096 C3 convertases, C4b2a and C3bBb, cleave C3 into the anaphylatoxin C3a and C3b. PMID: 17395591
- C3b: level 1 if (csa26 = 1 or csa35 = 1) and sa252 = 1; otherwise 0
   inputs: C3 (activates), C3b:Bb_complex (activates), C2a:C4b_complex (activates)
   PMID 427127, PMID 17395591
   C3 converting enzyme activity digests C3 into C3a and C3b fragments. PMID; 1244096 C3 convertases, C4b2a and C3bBb, cleave C3 into the anaphylatoxin C3a and C3b. PMID: 17395591
- MASP1: level 1 if sa362 = 1; otherwise 0
   inputs: MBL2 (activates)
   PMID 11290788
   MBL2 interacts with MASP1. PMID:11290788
- C4a: level 1 if sa363 = 1 and sa459 = 1; otherwise 0
   inputs: C4 (activates), MASP2 (activates)
   PMID 21664989
   C4 complement component was activated by MASP2. PMID:22949645
- C4b: level 1 if sa363 = 1 and sa459 = 1; otherwise 0
   inputs: C4 (activates), MASP2 (activates)
   PMID 21664989
   C4 complement component was activated by MASP2. PMID:22949645
- C2a: level 1 if sa366 = 1 and sa358 = 1; otherwise 0
   inputs: C2 (activates), MASP1 (activates)
   PMID 10946292
   C2 complement component was activated by MASP1. PMID:10946292
- C2b: level 1 if sa366 = 1 and sa358 = 1; otherwise 0
   inputs: C2 (activates), MASP1 (activates)
   PMID 10946292
   C2 complement component was activated by MASP1. PMID:10946292
- C4d: level 1 if sa480 = 1 or sa391 = 1 or sa365 = 1 and sa385 = 1; otherwise 0
   inputs: SARS-CoV-2 infection_phenotype_Blood (sa480) (activates), S (activates), C4b (activates), CFI (activates)
   PMID 32299776, PMID 32299776, PMID 19362461
   Acute respiratory failure and a systemic coagulopathy are critical aspects of the morbidity and mortality characterizing infection with severe acute respiratory distress syndrome-associated coronavirus-2, the etiologic agent of Coronavirus disease 2019 (COVID-19). Skin and lung tissues from 5 patients with severe COVID-19 characterized by respiratory failure (n= 5) and purpuric skin rash (n = 3) were examined. The pattern of COVID-19 pneumonitis was predominantly a pauci-inflammatory septal capillary injury with significant septal capillary mural and luminal fibrin deposition and permeation of
- C4d deposition_phenotype: level 1 if sa387 = 1; otherwise 0
   inputs: C4d (activates)
   PMID 19362461
   Extensive C4d deposition localized to the interalveolar septal capillaries and in microvasculature was then demonstrated in covid-19 patients. PMID:32299776
- septal capillary necrosis_phenotype: level 1 if sa388 = 1; otherwise 0
   inputs: C4d deposition_phenotype (activates)
   PMID 19362461
   The C4d deposits in lung transplants were associated with septal capillary necrosis and deposition of IgG, C1q, C3, and or C5b-9. PMID:19362461
- C5b-9 deposition_phenotype: level 1 if csa32 = 1; otherwise 0
   inputs: C5b-9_complex_Endothelium, vascular (csa32) (activates)
   PMID 19362461
   The pulmonary findings of covid-19 cases were accompanied by significant deposits of terminal complement components C5b-9 (membrane attack complex), C4d, and mannose binding lectin (MBL)-associated serine protease (MASP)2, in the microvasculature, consistent with sustained, systemic activation of the complement pathways in covid-19 patients with microvascular injury and thrombosis. PMID: 32299776
- ACE2_Endothelium, vascular: level 1 if sa398 = 1 and sa480 = 0; otherwise 0
   inputs: ACE2_Blood (activates), SARS-CoV-2 infection_phenotype_Blood (sa480) (inhibits)
   PMID 16008552
   The entry of SARS-CoV2 into the cells through membrane fusion markedly down-regulates ACE2 receptors, with loss of the catalytic effect of these receptors at the external site of the membrane. PMID: 32336612 The role of ACE2 active‐site residues was explored by site‐directed mutagenesis. Arg273 was found to be critical for substrate binding such that its replacement causes enzyme activity to be abolished. Although both His505 and His345 are involved in catalysis, it is His345 and not His505 that acts as the hydrogen bond donor/acceptor in the formation of the tetrahedral peptide intermediate.
- Fibrin monomer: level 1 if (sa498 = 1 or sa499 = 1) and csa17 = 1 and csa25 = 0; otherwise 0
   inputs: Fibrinogen_complex (activates), Thrombin_Blood (sa498) (activates), Thrombin:Thrombomodulin_complex (inhibits), SARS-CoV-2 infection_phenotype_Blood (sa499) (activates)
   PMID 6282863, PMID 28228446, PMID 2117226
   Fibrin formation involves thrombin-mediated proteolytic cleavage and removal of N-terminal fibrinopeptides from the Aα and Bβ chains.PMID: 28228446 Complex formation between thrombin and thrombomodulin inhibits both thrombin-catalyzed fibrin formation and factor V activation.PMID: 6282863 The values of D-dimer, fibrin/fibrinogen degradation products (FDP), and fibrinogen (FIB) in all SARS-CoV-2 cases were substantially higher than those in healthy controls. PMID:2117226
- Small peptide_Blood (sa397): level 1 if sa402 = 1 and sa198 = 1; otherwise 0
   inputs: Bradykinin (activates), ACE (activates)
   PMID 10969042
   Bradykinin concentrations and the ratio of bradykinin to its stable metabolite BK1–5 (RPPGF) were significantly increased in patients presenting with angiotensin-converting enzyme (ACE) inhibitor-associated angioedema compared to ACE inhibitor-treated controls. PMID: 30036596 ACE catalyses degradation of Bradykinin in human plasma. PMID:10749699
- angiotensin I-7_simple_molecule: level 1 if sa194 = 1 and sa394 = 1; otherwise 0
   inputs: angiotensin II_simple_molecule (activates), ACE2_Endothelium, vascular (activates)
   PMID 23392115
   The main role of ACE2 is the degradation of Ang II resulting in the formation of angiotensin 1-7 (Ang 1-7) which opposes the actions of Ang II. PMID:22536270 ACE2 metabolizes ANG II to Ang 1-7 in the kidney at neutral and basic pH, while prolylcarboxypeptidase catalyzes the same reaction at acidic pH. PMID:23392115 The entry of SARS-CoV2 into the cells through membrane fusion markedly down-regulates ACE2 receptors, with loss of the catalytic effect of these receptors at the external site of the membrane. PMID: 32336612
- Bradykinin: level 1 if csa11 = 1; otherwise 0
   inputs: KNG1:KLKB1_complex (activates)
   PMID 6768384, PMID 4627469
   Factor XIIa converts prekallikrein to kallikrein. PMID: 6768384 Kallikrein digests KNG1 to release bradykinin. PMID: 4627469
- Bradykinin(1-5): level 1 if sa402 = 1 and sa198 = 1; otherwise 0
   inputs: Bradykinin (activates), ACE (activates)
   PMID 10969042
   Bradykinin concentrations and the ratio of bradykinin to its stable metabolite BK1–5 (RPPGF) were significantly increased in patients presenting with angiotensin-converting enzyme (ACE) inhibitor-associated angioedema compared to ACE inhibitor-treated controls. PMID: 30036596 ACE catalyses degradation of Bradykinin in human plasma. PMID:10749699
- apoptosis_phenotype: level 1 if sa390 = 1; otherwise 0
   inputs: C5b-9 deposition_phenotype (activates)
   PMID 10807586
   C5b-9 membrane attack complex mediates endothelial cell apoptosis in experimental glomerulonephritis. PMID:10807586
- platelet aggregation_phenotype: level 1 if sa390 = 1; otherwise 0
   inputs: C5b-9 deposition_phenotype (activates)
   PMID 19362461
   The involvement of MAC in the intravascular release of vWf and aggregation of platelets in organ allografts has been demonstrated by experiments in C6 deficient rats. PMID:19362461
- CRP: level 1 if sa207 = 1; otherwise 0
   inputs: SARS-CoV-2 infection_phenotype_Blood (sa207) (activates)
   PMID 32171076
   Patients with COVID-19 commonly show higher concentration of CRP. PMID:32171076
- VWF: level 1 if sa499 = 1; otherwise 0
   inputs: SARS-CoV-2 infection_phenotype_Blood (sa499) (activates)
   PMID 32367170
   Von Willebrand (vWF) activity, vWF antigen and FVIII were considerably increased in patients with COVID-19.PMID: 32367170
- MASP2 deposition_phenotype: level 1 if sa459 = 1; otherwise 0
   inputs: MASP2 (activates)
   PMID 32299776
   Extensive C4d deposition localized to the interalveolar septal capillaries and in microvasculature was then demonstrated in covid-19 patients. PMID: 32299776
- Fibrin polymer: level 1 if sa395 = 1 and sa425 = 1; otherwise 0
   inputs: Fibrin monomer (activates), F13a (activates)
   PMID 29096812, PMID 7577232
   The fibrin monomers spontaneously polymerize end to end in a half-staggered,overlapping manner to form double-strandedfibrin protofibrils. PMID: 29096812 Fibrin strength is enhanced by factor XIIIa, a transglutaminase activatedby thrombin, which cross-links the D domains of adjacentfibrin monomers, as wellas thea-chains of opposing monomers to for D-dimer and a-polymers, respectively. PMID: 7577232
- platelet activation_phenotype: level 1 if csa42 = 1 or csa40 = 1; otherwise 0
   inputs: Fibrinogen:GP6_complex (activates), GP6:alpha2beta1:VWF_complex (activates)
   PMID 29472360, PMID 25051961
   Human glycoprotein VI binds to immobilized fibrinogen and show that this contributes to platelet spreading and platelet aggregation under flow. PMID: 29472360 GPVI and α2β1 to primary hemostasis confirm that collagen binding by VWF, GPVI, and α2β1 have major roles in thrombus formation. PMID: 25051961
- thrombus formation_phenotype: level 1 if sa484 = 1 or sa483 = 1 or sa430 = 1; otherwise 0
   inputs: AGTR1_Platelet (activates), MAS1 (activates), platelet activation_phenotype (activates)
   PMID 16391415, PMID 18026570, PMID 21789389, PMID 25051961, PMID 19465929
   Angiotensin II via AT1 receptor accelerates arterial thrombosis. PMID:16391415 Ang-(1-7) inhibited thrombus formation in Mas+/+ mice. This effect was abolished in Mas-/-mice. PMID:18026570 Acute or chronic oral treatment with Ang-(1-7)-CyD promoted an antithrombotic effect (measured by thrombus weight; all values are, respectively, untreated vs. treated animals) in spontaneously hypertensive rats (acute: 2.86 ± 0.43 mg vs. 1.14 ± 0.40 mg; chronic: 4.27 ± 1.03 mg vs. 1.39 ± 0.68 mg). This effect was abolished in Mas-knockout mice (thrombus weight in Mas wild-type: 0.76 ± 0.10 mg vs. 0.37 ± 0.02
- MASP2: level 1 if sa480 = 1; otherwise 0
   inputs: SARS-CoV-2 infection_phenotype_Blood (sa480) (activates)
   PMID 11290788, PMID 32299776
   MBL2 interacts with MASP2. PMID:11290788 These pulmonary findings were accompanied by significant deposits of terminal complement components C5b-9 (membrane attack complex), C4d, and mannose binding lectin (MBL)-associated serine protease (MASP)2, in the microvasculature, consistent with sustained, systemic activation of the alternative and lectin-based complement pathways. PMID:32299776
- MAS1: level 1 if sa400 = 1; otherwise 0
   inputs: angiotensin I-7_simple_molecule (activates)
   PMID 18026570
   Specific binding of Ang-(1-7) was observed in Mas+/+ mouse platelets. No Ang-(1-7) binding was observed in Mas-/- mice. PMID:18026570
- AGTR1_Platelet: level 1 if sa194 = 1; otherwise 0
   inputs: angiotensin II_simple_molecule (activates)
   PMID 8158359
   Angiotensin II binds to AT1 receptor in human platelets. PMID: 8158359 AT1 receptor activation requires interaction of Phe8 side chain of Ang II with His256, which is achieved by docking the alpha-COOH group of Phe8 to Lys199. PMID: 7499361 The docking of Arg2 of angiotensin II with Asp281 of AT1 receptor is essential for full agonism. PMID: 7759541
- SARS-CoV-2 viral entry_phenotype: level 1 if csa37 = 1; otherwise 0
   inputs: ACE2:Spike_complex (activates)
   PMID 32142651
   SARS-2-S exploits ACE2 for entry. SARS-CoV-2 can use TMPRSS2 for S protein priming and camostat mesylate, an inhibitor of TMPRSS2, blocks SARS-CoV-2 infection of lung cells. PMID:32142651
- aldosterone_simple_molecule_Blood: level 1 if sa480 = 1 or sa194 = 1 or sa521 = 1 or sa519 = 1 or sa527 = 1; otherwise 0
   inputs: SARS-CoV-2 infection_phenotype_Blood (sa480) (activates), angiotensin II_simple_molecule (activates), K+_ion (activates), AGTR1_Endothelium, vascular (activates), ACTH_simple_molecule (activates)
   PMID 8404594, PMID 173529, PMID 32565254
   Aldosterone plasmatic concentration was increased in group of patients with COVID-19 associated acute kindney injury (AKI) compared with COVID-19 patients without AKI. PMID:32565254 The production of aldosterone by isolated canine zona glomerulosa cells was measured after the incubation of cell suspensions with angiotensin II and ACTH, and during changes in extracellular potassium concentration. PMID:173529 The stimulation of aldosterone secretion is mediated via the type 1 AI1 (ATl) receptor coupled to polyphosphoinositidase C, and this response is accompanied by an increase in Ca2+ in human
- aldosterone_simple_molecule_Endothelium, vascular: level 1 if sa503 = 1; otherwise 0
   inputs: aldosterone_simple_molecule_Blood (activates)
   PMID 8202152
   Aldoscterone was translocated from exreacellular space into cytoplasm. PMID:18202152
- NR3C2: level 1 if sa509 = 1 or sa519 = 1; otherwise 0
   inputs: aldosterone_simple_molecule_Endothelium, vascular (activates), AGTR1_Endothelium, vascular (activates)
   PMID 21349712, PMID 7045029
   Alodosterone binds to NR3C receptor. PMID:21349712 The mRNA expression of MR (Nr3c2) in the renal medulla was 40% lower in Agtr1a-/- compared to WT mice, and was unaffected by aldosterone in either group. PMID:27045029
- vascular remodeling_phenotype: level 1 if sa509 = 1; otherwise 0
   inputs: aldosterone_simple_molecule_Endothelium, vascular (activates)
   PMID 27045029
   Aldosterone induced aortic and small artery remodeling, impaired endothelium-dependent relaxation in WT mice, and enhanced fibronectin and collagen deposition and vascular inflammation. None of these vascular effects were observed in Agtr1a-/- mice. PMID:27045029
- AGTR1_Endothelium, vascular: level 1 if sa194 = 1; otherwise 0
   inputs: angiotensin II_simple_molecule (activates)
- K+_ion: level 1 if sa531 = 0; otherwise 0
   inputs: Hypokalemia_phenotype (inhibits)
   PMID 32525548
   The patients with COVID-19 were classified as having severe hypokalemia (plasma potassium less then3 mmol/L), hypokalemia (plasma potassium 3-3.5 mmol/L), and normokalemia (plasma potassium more then 3.5 mmol/L). PMID:32525548
- Thrombosis_phenotype_default_compartment: level 1 if sa516 = 1 or sa519 = 1; otherwise 0
   inputs: NR3C2 (activates), AGTR1_Endothelium, vascular (activates)
   PMID 3165516, PMID 26709040
   Acute administration of aldosterone in rats increased the density of fibrin net and platelet aggregates in clots as well as reduced fibrinolysis. These effects were observed within 10 min and were partially suppressed by eplerenone. Moreover, acute administration of aldosterone in mice enhanced platelet accumulation at the site of endothelial injury induced by laser and increased the area of irreversibly activated platelets in FeCl3-induced thrombus. These results demonstrate that aldosterone acutely affects platelets, coagulation, and fibrinolysis, leading to an enhanced thrombosis. The aldos
- vascular inflammation_phenotype: level 1 if sa509 = 1; otherwise 0
   inputs: aldosterone_simple_molecule_Endothelium, vascular (activates)
   PMID 27045029
   Aldosterone induced aortic and small artery remodeling, impaired endothelium-dependent relaxation in WT mice, and enhanced fibronectin and collagen deposition and vascular inflammation. None of these vascular effects were observed in Agtr1a-/- mice. PMID:27045029
- Hypokalemia_phenotype: level 1 if sa480 = 1 or sa503 = 1; otherwise 0
   inputs: SARS-CoV-2 infection_phenotype_Blood (sa480) (activates), aldosterone_simple_molecule_Blood (activates)
   PMID 32525548, PMID 32252108
   Severe acute respiratory syndrome coronavirus 2 has caused a global outbreak of coronavirus disease 2019 (COVID-19). Severe acute respiratory syndrome coronavirus 2 binds angiotensin-converting enzyme 2 of the rennin-angiotensin system, resulting in hypokalemia. PMID:32525548 Hypokalemia is found in 9-37% of all cases of PA with a predominance in patients with aldosterone producing adenoma. PMID:32252108